Protein glycosylation in Caenorhabditis elegans

Class: Protein modification

Member: Glycoprotein-N-acetylgalactosamine 3-beta-galactosyltransferase 1, gene C38H2.2, UniProt Q18515, EC 2.4.1.122
  an N-acetyl-alpha-D-galactosaminyl derivative + UDP-alpha-D-galactose = a beta-D-galactosyl-(1->3)-N-acetyl-alpha-D-galactosaminyl derivative + UDP + H(+) [RHEA:15621] PMID:16762980
  Cofactors: Mn(2+)
  Location: Membrane; Single-pass type II membrane protein
  Evidence for the pathway: experimental (PMID:16762980)
Member: Galactoside 2-alpha-L-fucosyltransferase, gene F08A8.5, UniProt A5Z2X3, EC 2.4.1.-
  Location: Golgi apparatus, Golgi stack membrane; Single-pass type II membrane protein
  Function: Selectively catalyzes the addition of fucose in alpha 1-2 linkage to Gal-beta-(1->3)-GalNAc-alpha-R, Gal-beta-(1->3)-(GlcNAc-beta-(1->6))-GalNAc-alpha-R and Gal-beta-(1->3)-GalNAc acceptors but not Gal-beta-(1->3)-GlcNAc-beta-(1->3)-Gal-beta-(1->4)-Glc in vitro.
  Evidence for the pathway: curator inference
Member: Protein O-mannosyl-transferase F38B6.6, gene F38B6.6, UniProt Q20144, EC 2.4.1.109
  a di-trans,poly-cis-dolichyl beta-D-mannosyl phosphate + L-seryl-[protein] = 3-O-(alpha-D-mannosyl)-L-seryl-[protein] + a di-trans,poly-cis-dolichyl phosphate + H(+) [RHEA:17377]
  a di-trans,poly-cis-dolichyl beta-D-mannosyl phosphate + L-threonyl-[protein] = 3-O-(alpha-D-mannosyl)-L-threonyl-[protein] + a di-trans,poly-cis-dolichyl phosphate + H(+) [RHEA:53396]
  Location: Membrane; Multi-pass membrane protein. Endoplasmic reticulum
  Function: Transfers mannosyl residues to the hydroxyl group of serine or threonine residues.
  Evidence for the pathway: by similarity
Member: GDP-Man:Man(3)GlcNAc(2)-PP-Dol alpha-1,2-mannosyltransferase, gene algn-11, UniProt P53993, EC 2.4.1.131
  an alpha-D-Man-(1->3)-[alpha-D-Man-(1->6)]-beta-D-Man-(1->4)-beta-D-GlcNAc-(1->4)-alpha-D-GlcNAc-diphospho-di-trans,poly-cis-dolichol + 2 GDP-alpha-D-mannose => an alpha-D-Man-(1->2)-alpha-D-Man-(1->2)-alpha-D-Man-(1->3)-[alpha-D-Man-(1->6)]-beta-D-Man-(1->4)-beta-D-GlcNAc-(1->4)-alpha-D-GlcNAc-diphospho-di-trans,poly-cis-dolichol + 2 GDP + 2 H(+) [RHEA:29523]
  Location: Endoplasmic reticulum membrane; Single-pass membrane protein
  Function: GDP-Man:Man(3)GlcNAc(2)-PP-Dol alpha-1,2-mannosyltransferase that operates in the biosynthetic pathway of dolichol-linked oligosaccharides, the glycan precursors employed in protein asparagine (N)-glycosylation. The assembly of dolichol-linked oligosaccharides begins on the cytosolic side of the endoplasmic reticulum membrane and finishes in its lumen. The sequential addition of sugars to dolichol pyrophosphate produces dolichol-linked oligosaccharides containing fourteen sugars, including two GlcNAcs, nine mannoses and three glucoses. Once assembled, the oligosaccharide is transferred from the lipid to nascent proteins by oligosaccharyltransferases. Catalyzes, on the cytoplasmic face of the endoplasmic reticulum, the addition of the fourth and fifth mannose residues to the dolichol-linked oligosaccharide chain, to produce Man(5)GlcNAc(2)-PP-dolichol core oligosaccharide. Man(5)GlcNAc(2)-PP-dolichol is a substrate for ALG3, the following enzyme in the biosynthetic pathway.
  Evidence for the pathway: by similarity
Member: Dol-P-Man:Man(7)GlcNAc(2)-PP-Dol alpha-1,6-mannosyltransferase, gene algn-12, UniProt Q23361, EC 2.4.1.260
  an alpha-D-Man-(1->2)-alpha-D-Man-(1->2)-alpha-D-Man-(1->3)-[alpha-D-Man-(1->2)-alpha-D-Man-(1->3)-alpha-D-Man-(1->6)]-beta-D-Man-(1->4)-beta-D-GlcNAc-(1->4)-alpha-D-GlcNAc-diphospho-di-trans,poly-cis-dolichol + a di-trans,poly-cis-dolichyl beta-D-mannosyl phosphate => an alpha-D-Man-(1->2)-alpha-D-Man-(1->2)-alpha-D-Man-(1->3)-[alpha-D-Man-(1->2)-alpha-D-Man-(1->3)-[alpha-D-Man-(1->6)]-alpha-D-Man-(1->6)]-beta-D-Man-(1->4)-beta-D-GlcNAc-(1->4)-alpha-D-GlcNAc-diphospho-di-trans,poly-cis-dolichol + a di-trans,poly-cis-dolichyl phosphate + H(+) [RHEA:29535]
  Location: Endoplasmic reticulum membrane; Multi-pass membrane protein
  Function: Mannosyltransferase that operates in the biosynthetic pathway of dolichol-linked oligosaccharides, the glycan precursors employed in protein asparagine (N)-glycosylation. The assembly of dolichol-linked oligosaccharides begins on the cytosolic side of the endoplasmic reticulum membrane and finishes in its lumen. The sequential addition of sugars to dolichol pyrophosphate produces dolichol-linked oligosaccharides containing fourteen sugars, including two GlcNAcs, nine mannoses and three glucoses. Once assembled, the oligosaccharide is transferred from the lipid to nascent proteins by oligosaccharyltransferases. In the lumen of the endoplasmic reticulum, adds the eighth mannose residue in an alpha-1,6 linkage onto Man(7)GlcNAc(2)-PP-dolichol to produce Man(8)GlcNAc(2)-PP-dolichol.
  Evidence for the pathway: by similarity
Member: Probable dolichyl pyrophosphate Man9GlcNAc2 alpha-1,3-glucosyltransferase, gene algn-6, UniProt Q09226, EC 2.4.1.267
  an alpha-D-Man-(1->2)-alpha-D-Man-(1->2)-alpha-D-Man-(1->3)-[alpha-D-Man-(1->2)-alpha-D-Man-(1->3)-[alpha-D-Man-(1->2)-alpha-D-Man-(1->6)]-alpha-D-Man-(1->6)]-beta-D-Man-(1->4)-beta-D-GlcNAc-(1->4)-alpha-D-GlcNAc-diphospho-di-trans,poly-cis-dolichol + a di-trans,poly-cis-dolichyl beta-D-glucosyl phosphate = an alpha-D-Glc-(1->3)-alpha-D-Man-(1->2)-alpha-D-Man-(1->2)-alpha-D-Man-(1->3)-[alpha-D-Man-(1->2)-alpha-D-Man-(1->3)-[alpha-D-Man-(1->2)-alpha-D-Man-(1->6)]-alpha-D-Man-(1->6)]-beta-D-Man-(1->4)-beta-D-GlcNAc-(1->4)-alpha-D-GlcNAc-diphospho-di-trans,poly-cis-dolichol + a di-trans,poly-cis-dolichyl phosphate + H(+) [RHEA:30635]
  Location: Endoplasmic reticulum membrane; Multi-pass membrane protein
  Evidence for the pathway: by similarity
Member: Dolichyl pyrophosphate Glc1Man9GlcNAc2 alpha-1,3-glucosyltransferase, gene algn-8, UniProt P52887, EC 2.4.1.265
  an alpha-D-Glc-(1->3)-alpha-D-Man-(1->2)-alpha-D-Man-(1->2)-alpha-D-Man-(1->3)-[alpha-D-Man-(1->2)-alpha-D-Man-(1->3)-[alpha-D-Man-(1->2)-alpha-D-Man-(1->6)]-alpha-D-Man-(1->6)]-beta-D-Man-(1->4)-beta-D-GlcNAc-(1->4)-alpha-D-GlcNAc-diphospho-di-trans,poly-cis-dolichol + a di-trans,poly-cis-dolichyl beta-D-glucosyl phosphate => an alpha-D-Glc-(1->3)-alpha-D-Glc-(1->3)-alpha-D-Man-(1->2)-alpha-D-Man-(1->2)-alpha-D-Man-(1->3)-[alpha-D-Man-(1->2)-alpha-D-Man-(1->3)-[alpha-D-Man-(1->2)-alpha-D-Man-(1->6)]-alpha-D-Man-(1->6)]-beta-D-Man-(1->4)-beta-D-GlcNAc-(1->4)-alpha-D-GlcNAc-diphospho-di-trans,poly-cis-dolichol + a di-trans,poly-cis-dolichyl phosphate + H(+) [RHEA:31307]
  Location: Endoplasmic reticulum membrane; Multi-pass membrane protein
  Evidence for the pathway: by similarity
Member: Alpha-1,2-mannosyltransferase algn-9, gene algn-9, UniProt P54002, EC 2.4.1.259, 2.4.1.261
  an alpha-D-Man-(1->2)-alpha-D-Man-(1->2)-alpha-D-Man-(1->3)-[alpha-D-Man-(1->3)-alpha-D-Man-(1->6)]-beta-D-Man-(1->4)-beta-D-GlcNAc-(1->4)-alpha-D-GlcNAc-diphospho-di-trans,poly-cis-dolichol + a di-trans,poly-cis-dolichyl beta-D-mannosyl phosphate = an alpha-D-Man-(1->2)-alpha-D-Man-(1->2)-alpha-D-Man-(1->3)-[alpha-D-Man-(1->2)-alpha-D-Man-(1->3)-alpha-D-Man-(1->6)]-beta-D-Man-(1->4)-beta-D-GlcNAc-(1->4)-alpha-D-GlcNAc-diphospho-di-trans,poly-cis-dolichol + a di-trans,poly-cis-dolichyl phosphate + H(+) [RHEA:29531]
  an alpha-D-Man-(1->2)-alpha-D-Man-(1->2)-alpha-D-Man-(1->3)-[alpha-D-Man-(1->2)-alpha-D-Man-(1->3)-[alpha-D-Man-(1->6)]-alpha-D-Man-(1->6)]-beta-D-Man-(1->4)-beta-D-GlcNAc-(1->4)-alpha-D-GlcNAc-diphospho-di-trans,poly-cis-dolichol + a di-trans,poly-cis-dolichyl beta-D-mannosyl phosphate = an alpha-D-Man-(1->2)-alpha-D-Man-(1->2)-alpha-D-Man-(1->3)-[alpha-D-Man-(1->2)-alpha-D-Man-(1->3)-[alpha-D-Man-(1->2)-alpha-D-Man-(1->6)]-alpha-D-Man-(1->6)]-beta-D-Man-(1->4)-beta-D-GlcNAc-(1->4)-alpha-D-GlcNAc-diphospho-di-trans,poly-cis-dolichol + a di-trans,poly-cis-dolichyl phosphate + H(+) [RHEA:29539]
  Location: Endoplasmic reticulum membrane; Multi-pass membrane protein
  Evidence for the pathway: by similarity
Member: Beta-1,3-galactosyltransferase bre-2, gene bre-2, UniProt Q6QMT2, EC 2.4.1.-
  Location: Golgi apparatus membrane; Single-pass type II membrane protein
  Function: Transfers N-acetylgalactosamine onto carbohydrate substrates (By similarity). Involved in susceptibility to pore-forming crystal toxins in conjunction with bre-1, bre-3, bre-4, and bre-5 (PubMed:12944392). Involved in resistance to the nematotoxic C.cinerea galectin Cgl2 (PubMed:20062796).
  Evidence for the pathway: by similarity
Member: Beta-1,4-mannosyltransferase bre-3, gene bre-3, UniProt Q03562, EC 2.4.1.-
  Location: Cytoplasm
  Function: Glycosyltransferase with a proposed role in glycosphingolipid biosynthesis (PubMed:10924467, PubMed:12944392). Involved in susceptibility to pore-forming crystal toxins in conjunction with bre-1, bre-2, bre-4 and bre-5 (PubMed:10924467, PubMed:12944392). Involved in resistance to the nematotoxic C.cinerea galectin Cgl2 (PubMed:20062796). Has a role in determining brood size (PubMed:10924467, PubMed:12944392).
Member: Beta-1,4-N-acetylgalactosaminyltransferase bre-4, gene bre-4, UniProt Q9GUM2, EC 2.4.1.244
  an N-acetyl-beta-D-glucosaminyl derivative + UDP-N-acetyl-alpha-D-galactosamine => an N-acetyl-beta-D-galactosaminyl-(1->4)-N-acetyl-beta-D-glucosaminyl derivative + UDP + H(+) [RHEA:20493] PMID:12167666
  Cofactors: Mn(2+)
  Location: Membrane; Single-pass type II membrane protein
  Function: A beta1,4-N-acetylgalactosaminyltransferase that catalyzes the transfer of N-acetylgalactosamine (GalNAc) from UDP-GalNAc in a beta-1,4 linkage to substrates with a terminal N-acetylglucosamine (GlcNAc) (PubMed:12167666). Catalyzes the transfer of galactose onto proteins or lipids (PubMed:12167666). Required for susceptibility to pore-forming crystal toxins in conjunction with bre-1, bre-2, bre-3 and bre-5 (PubMed:10924467, PubMed:12944392).
  Evidence for the pathway: experimental (PMID:12167666, PMID:12944392)
Member: Beta-1,3-galactosyltransferase bre-5, gene bre-5, UniProt Q95US5, EC 2.4.1.-
  Location: Golgi apparatus membrane; Single-pass type II membrane protein
  Function: Transfers N-acetylgalactosamine onto mannose groups of carbohydrate substrates. Required for susceptibility to pore-forming crystal toxins in conjunction with bre-1, bre-2, bre-3, and bre-4. Involved in resistance to the nematotoxic C.cinerea galectin Cgl2 (PubMed:20062796).
  Evidence for the pathway: experimental (PMID:11486087)
Member: Dolichyl-diphosphooligosaccharide--protein glycosyltransferase subunit dad-1, gene dad-1, UniProt P52872
  Location: Endoplasmic reticulum membrane; Multi-pass membrane protein
  Function: Subunit of the oligosaccharyl transferase (OST) complex that catalyzes the initial transfer of a defined glycan (Glc(3)Man(9)GlcNAc(2) in eukaryotes) from the lipid carrier dolichol-pyrophosphate to an asparagine residue within an Asn-Xaa-Ser/Thr consensus motif in nascent polypeptide chains, the first step in protein N-glycosylation. N-glycosylation occurs cotranslationally and the complex associates with the Sec61 complex at the channel-forming translocon complex that mediates protein translocation across the endoplasmic reticulum (ER). All subunits are required for a maximal enzyme activity (By similarity). Possesses cell death-inhibiting activity. Suppresses some programmed cell death in C.elegans (PubMed:7556086).
Member: Probable dolichol-phosphate mannosyltransferase subunit 3, gene dpm-3, UniProt Q9XVV5
  Location: Endoplasmic reticulum membrane; Multi-pass membrane protein
  Function: Stabilizer subunit of the dolichol-phosphate-mannose synthase complex.
Member: Glycoprotein 3-alpha-L-fucosyltransferase fut-1, gene fut-1, UniProt G5EDR5, EC 2.4.1.214
  N(4)-{beta-D-GlcNAc-(1->2)-alpha-D-Man-(1->3)-[beta-D-GlcNAc-(1->2)-alpha-D-Man-(1->6)]-beta-D-Man-(1->4)-beta-D-GlcNAc-(1->4)-beta-D-GlcNAc}-L-asparaginyl-[protein] + GDP-beta-L-fucose = N(4)-{beta-D-GlcNAc-(1->2)-alpha-D-Man-(1->3)-[beta-D-GlcNAc-(1->2)-alpha-D-Man-(1->6)]-beta-D-Man-(1->4)-beta-D-GlcNAc-(1->4)-[alpha-L-Fuc(1->3)]-beta-D-GlcNAc}-L-asparaginyl-[protein] + GDP + H(+) [RHEA:24444] PMID:15364955, PMID:17369288, PMID:21515584, PMID:9675224
  Cofactors: Mg(2+), Mn(2+)
  Regulation: Inhibited by Cu(2+) or Zn(2+) and to a lesser extent Ni(2+) ions.
  Location: Golgi apparatus, Golgi stack membrane; Single-pass type II membrane protein
  Function: Catalyzes the addition of fucose in alpha 1-3 linkage to the first GlcNAc residue (with or without alpha 1,6-linked fucose), next to the peptide chains in N-glycans (PubMed:15364955, PubMed:17369288, PubMed:21515584, PubMed:9675224). Unlike in mammals, does not require the prior action of N-acetylglucosaminyltransferase I to generate complex N-glycans (PubMed:15364955).
  Evidence for the pathway: experimental (PMID:15364955, PMID:17369288, PMID:9675224)
Member: Galactoside 2-alpha-L-fucosyltransferase, gene fut-2, UniProt P91200, EC 2.4.1.-
  Location: Golgi apparatus, Golgi stack membrane; Single-pass type II membrane protein
  Function: Selectively catalyzes the addition of fucose in alpha 1-2 linkage to Gal-beta-(1->4)-Xyl-beta-R, Gal-beta-(1->6)-GlcNAc-R, Gal-beta-(1->3)-Gal-beta-(1->4)-Glc and Gal-beta-(1->3)-Gal-beta-(1->4)-Xyl-R acceptors but not Gal-beta-(1->3)-GlcNAc-beta-(1->3)-Gal-beta-(1->4)-Glc. Unlike in mammals, unable to fucosylate Gal-beta-(1->4)-Glc-beta-R.
  Evidence for the pathway: curator inference
Member: Alpha-(1,3)-fucosyltransferase fut-3, gene fut-3, UniProt G5EFP5, EC 2.4.1.65
  a beta-D-galactosyl-(1->3)-N-acetyl-beta-D-glucosaminyl derivative + GDP-beta-L-fucose = a beta-D-galactosyl-(1->3)-[alpha-L-fucosyl-(1->4)]-N-acetyl-beta-D-glucosaminyl derivative + GDP + H(+) [RHEA:23628] PMID:17369288
  Regulation: Inhibited by Ni(2+) and to a lesser extent by Mn(2+) and Cu(2+).
  Location: Golgi apparatus, Golgi stack membrane; Single-pass type II membrane protein
  Function: Catalyzes the addition of fucose in alpha 1-3 linkage. Unlike fut-1, does not add fucose to Man-alpha-1->3-(Man-alpha-1->6)-Man-beta-1->4-GlcNAc-beta-1->4-GlcNAc-beta-1-Asn (M3), Man-alpha-1->3-(Man-alpha-1->6)-Man-beta-1->4-GlcNAc-beta-1->4-(Fuc-alpha-1->6)-GlcNAc-beta-1-Asn (M3F6) or GlcNAc-beta-1->2-Man-alpha-1->3-(GlcNAc-beta-1->2-Man-alpha-1->6)-Man-beta-1-4-GlcNAc-beta-1->4-(Fuc-alpha-1->6)-GlcNAc-beta-1-Asn (GnM3F6) acceptors.
  Evidence for the pathway: curator inference (PMID:17369288)
Member: Alpha-(1,3)-fucosyltransferase fut-5, gene fut-5, UniProt G5EE06, EC 2.4.1.65
  a beta-D-galactosyl-(1->3)-N-acetyl-beta-D-glucosaminyl derivative + GDP-beta-L-fucose = a beta-D-galactosyl-(1->3)-[alpha-L-fucosyl-(1->4)]-N-acetyl-beta-D-glucosaminyl derivative + GDP + H(+) [RHEA:23628] PMID:17369288
  Cofactors: Ca(2+)
  Regulation: Inhibited by Cu(2+) and Ni(2+), and to a lesser extent by EDTA, Mn(2+) and Mg(2+).
  Location: Golgi apparatus, Golgi stack membrane; Single-pass type II membrane protein
  Function: Catalyzes the addition of fucose in alpha 1-3 linkage to GalNAc-beta-1->4-GlcNAc-beta-1->3-Gal-beta-1->4-Glc (LDNT)acceptor. Unlike fut-1, does not add fucose to Man-alpha-1->3-(Man-alpha-1->6)-Man-beta-1->4-GlcNAc-beta-1->4-GlcNAc-beta-1-Asn (M3), Man-alpha-1->3-(Man-alpha-1->6)-Man-beta-1->4-GlcNAc-beta-1->4-(Fuc-alpha-1->6)-GlcNAc-beta-1-Asn (M3F6) or GlcNAc-beta-1->2-Man-alpha-1->3-(GlcNAc-beta-1->2-Man-alpha-1->6)-Man-beta-1-4-GlcNAc-beta-1->4-(Fuc-alpha-1->6)-GlcNAc-beta-1-Asn (GnM3F6) acceptors.
  Evidence for the pathway: curator inference (PMID:17369288)
Member: Alpha-(1,3)-fucosyltransferase fut-6, gene fut-6, UniProt G5EEE1, EC 2.4.1.-
  Regulation: Inhibited by divalent metal cations.
  Location: Golgi apparatus, Golgi stack membrane; Single-pass type II membrane protein
  Function: Involved in the fucosylation of N-glycans (PubMed:15364955, PubMed:17369288, PubMed:23754284, PubMed:26002521, PubMed:26538210). Preferentially catalyzes the addition of fucose in alpha 1-3 linkage to the distal GlcNAc residue in N-glycans (PubMed:23754284). Catalyzes the transfer of fucose to Gal-beta-1-4-GlcNAc-alpha-pNP (LN-pNP) and Gal-beta-1-4-GlcNAc-beta-1-3-Gal-beta-1-4-Glc (LNnT) (PubMed:17369288). Unlike alpha-(1,3)-fucosyltransferase fut-1, does not transfer fucose to Man-alpha-1-3-(Man-alpha-1-6)-Man-beta-1-4-GlcNAc-beta-1-4-GlcNAc-beta-1-Asn (M3), Man-alpha-1-3-(Man-alpha-1-6)-Man-beta-1-4-GlcNAc-beta-1-4-(Fuc-alpha-1-6)-GlcNAc-beta-1-Asn (M3F6) and GlcNAc-beta-1-2-Man-alpha-1-3-(GlcNAc-beta-1-2-Man-alpha-1-6)-Man-beta-1-4-GlcNAc-beta-1-4(Fuc-alpha-1-6)-GlcNAc-beta-1-Asn (GnM3F6) (PubMed:17369288).
  Evidence for the pathway: experimental (PMID:17369288, PMID:23754284, PMID:26002521, PMID:26538210)
Member: Alpha-(1,6)-fucosyltransferase, gene fut-8, UniProt G5EFE7, EC 2.4.1.68
  N(4)-{beta-D-GlcNAc-(1->2)-alpha-D-Man-(1->3)-[beta-D-GlcNAc-(1->2)-alpha-D-Man-(1->6)]-beta-D-Man-(1->4)-beta-D-GlcNAc-(1->4)-beta-D-GlcNAc}-L-asparaginyl-[protein] + GDP-beta-L-fucose = an N(4)-{beta-D-GlcNAc-(1->2)-alpha-D-Man-(1->3)-[beta-D-GlcNAc-(1->2)-alpha-D-Man-(1->6)]-beta-D-Man-(1->4)-beta-D-GlcNAc-(1->4)-[alpha-L-Fuc-(1->6)]-beta-D-GlcNAc}-L-asparaginyl-[protein] + GDP + H(+) [RHEA:12985] PMID:15604090
  Cofactors: Mn(2+), Mg(2+)
  Regulation: Inhibited by Fe(3+), Ni(2+) and Cu(2+).
  Location: Golgi apparatus, Golgi stack membrane; Single-pass type II membrane protein
  Function: Catalyzes the addition of fucose in alpha 1-6 linkage to the first GlcNAc residue, next to the peptide chains in N-glycans (PubMed:15604090). The addition is prevented if the GlcNAc residue is already fucosylated (PubMed:15604090). Involved in susceptibility to the nematotoxic C.cinerea galectin Cgl2, likely by contributing to the synthesis of core alpha-1,6-fucosylated N-glycans to which Cgl2 binds (PubMed:20062796).
  Evidence for the pathway: by sequence model
Member: Putative polypeptide N-acetylgalactosaminyltransferase 10, gene gly-10, UniProt O45947, EC 2.4.1.41
  L-seryl-[protein] + UDP-N-acetyl-alpha-D-galactosamine = a 3-O-[N-acetyl-alpha-D-galactosaminyl]-L-seryl-[protein] + UDP + H(+) [RHEA:23956]
  L-threonyl-[protein] + UDP-N-acetyl-alpha-D-galactosamine = a 3-O-[N-acetyl-alpha-D-galactosaminyl]-L-threonyl-[protein] + UDP + H(+) [RHEA:52424]
  Cofactors: Mn(2+)
  Location: Golgi apparatus membrane; Single-pass type II membrane protein
  Function: May catalyze the initial reaction in O-linked oligosaccharide biosynthesis, the transfer of an N-acetyl-D-galactosamine residue to a serine or threonine residue on the protein receptor.
Member: Putative polypeptide N-acetylgalactosaminyltransferase 11, gene gly-11, UniProt Q7K755, EC 2.4.1.41
  L-seryl-[protein] + UDP-N-acetyl-alpha-D-galactosamine = a 3-O-[N-acetyl-alpha-D-galactosaminyl]-L-seryl-[protein] + UDP + H(+) [RHEA:23956]
  L-threonyl-[protein] + UDP-N-acetyl-alpha-D-galactosamine = a 3-O-[N-acetyl-alpha-D-galactosaminyl]-L-threonyl-[protein] + UDP + H(+) [RHEA:52424]
  Cofactors: Mn(2+)
  Location: Golgi apparatus membrane; Single-pass type II membrane protein
  Function: May catalyze the initial reaction in O-linked oligosaccharide biosynthesis, the transfer of an N-acetyl-D-galactosamine residue to a serine or threonine residue on the protein receptor.
Member: Putative alpha-1,3-mannosyl-glycoprotein 2-beta-N-acetylglucosaminyltransferase, gene gly-13, UniProt Q11068, EC 2.4.1.101
  N(4)-(alpha-D-Man-(1->3)-[alpha-D-Man-(1->3)-[alpha-D-Man-(1->6)]-alpha-D-Man-(1->6)]-beta-D-Man-(1->4)-beta-D-GlcNAc-(1->4)-beta-D-GlcNAc)-L-asparaginyl-[protein] (N-glucan mannose isomer 5A1,2) + UDP-N-acetyl-alpha-D-glucosamine = N(4)-{beta-D-GlcNAc-(1->2)-alpha-D-Man-(1->3)-[alpha-D-Man-(1->3)-[alpha-D-Man-(1->6)]-alpha-D-Man-(1->6)]-beta-D-Man-(1->4)-beta-D-GlcNAc-(1->4)-beta-D-GlcNAc}-L-asparaginyl-[protein] + UDP + H(+) [RHEA:11456]
  Cofactors: Mn(2+)
  Location: Golgi apparatus membrane; Single-pass type II membrane protein. Cytoplasm, perinuclear region
Member: Alpha-1,6-mannosylglycoprotein 6-beta-N-acetylglucosaminyltransferase, gene gly-2, UniProt Q9NDH7, EC 2.4.1.155
  N(4)-{beta-D-GlcNAc-(1->2)-[beta-D-GlcNAc-(1->4)]-alpha-D-Man-(1->3)-[beta-D-GlcNAc-(1->2)-alpha-D-Man-(1->6)]-beta-D-Man-(1->4)-beta-D-GlcNAc-(1->4)-beta-D-GlcNAc}-L-asparaginyl-[protein] + UDP-N-acetyl-alpha-D-glucosamine = N(4)-{beta-D-GlcNAc-(1->2)-[beta-D-GlcNAc-(1->4)]-alpha-D-Man-(1->3)-[beta-D-GlcNAc-(1->2)-[beta-D-GlcNAc-(1->6)]-alpha-D-Man-(1->6)]-beta-D-Man-(1->4)-beta-D-GlcNAc-(1->4)-beta-D-GlcNAc}-L-asparaginyl-[protein] + UDP + H(+) [RHEA:16921]
  Location: Golgi apparatus membrane; Single-pass type II membrane protein
  Function: Catalyzes the addition of N-acetylglucosamine (GlcNAc) in beta 1-6 linkage to the alpha-linked mannose of biantennary N-linked oligosaccharides.
Member: Polypeptide N-acetylgalactosaminyltransferase 3, gene gly-3, UniProt P34678, EC 2.4.1.41
  L-seryl-[protein] + UDP-N-acetyl-alpha-D-galactosamine = a 3-O-[N-acetyl-alpha-D-galactosaminyl]-L-seryl-[protein] + UDP + H(+) [RHEA:23956] PMID:9525933
  L-threonyl-[protein] + UDP-N-acetyl-alpha-D-galactosamine = a 3-O-[N-acetyl-alpha-D-galactosaminyl]-L-threonyl-[protein] + UDP + H(+) [RHEA:52424] PMID:9525933
  Cofactors: Mn(2+)
  Location: Golgi apparatus membrane; Single-pass type II membrane protein
  Function: Catalyzes the initial reaction in O-linked oligosaccharide biosynthesis, the transfer of an N-acetyl-D-galactosamine residue to a serine or threonine residue on the protein receptor.
Member: Polypeptide N-acetylgalactosaminyltransferase 4, gene gly-4, UniProt Q8I136, EC 2.4.1.41
  L-seryl-[protein] + UDP-N-acetyl-alpha-D-galactosamine = a 3-O-[N-acetyl-alpha-D-galactosaminyl]-L-seryl-[protein] + UDP + H(+) [RHEA:23956] PMID:9525933
  L-threonyl-[protein] + UDP-N-acetyl-alpha-D-galactosamine = a 3-O-[N-acetyl-alpha-D-galactosaminyl]-L-threonyl-[protein] + UDP + H(+) [RHEA:52424] PMID:9525933
  Cofactors: Mn(2+)
  Location: Golgi apparatus membrane; Single-pass type II membrane protein
Member: Polypeptide N-acetylgalactosaminyltransferase 5, gene gly-5, UniProt Q95ZJ1, EC 2.4.1.41
  L-seryl-[protein] + UDP-N-acetyl-alpha-D-galactosamine = a 3-O-[N-acetyl-alpha-D-galactosaminyl]-L-seryl-[protein] + UDP + H(+) [RHEA:23956]
  L-threonyl-[protein] + UDP-N-acetyl-alpha-D-galactosamine = a 3-O-[N-acetyl-alpha-D-galactosaminyl]-L-threonyl-[protein] + UDP + H(+) [RHEA:52424]
  Cofactors: Mn(2+)
  Location: Golgi apparatus membrane; Single-pass type II membrane protein
  Function: Catalyzes the initial reaction in O-linked oligosaccharide biosynthesis, the transfer of an N-acetyl-D-galactosamine residue to a serine or threonine residue on the protein receptor.
Member: Probable N-acetylgalactosaminyltransferase 6, gene gly-6, UniProt O61394, EC 2.4.1.-
  Cofactors: Mn(2+)
  Location: Golgi apparatus membrane; Single-pass type II membrane protein
  Function: Probable glycopeptide transferase involved in O-linked oligosaccharide biosynthesis. Glycopeptide transferases catalyze the transfer of an N-acetyl-D-galactosamine residue to an already glycosylated peptide (By similarity). In contrast to other members of the family, it does not act as a peptide transferase that transfers GalNAc onto serine or threonine residue on peptides that have been tested. Some peptide transferase activity is however not excluded, considering that its appropriate peptide substrate may remain unidentified.
Member: Probable N-acetylgalactosaminyltransferase 7, gene gly-7, UniProt O61397, EC 2.4.1.-
  Cofactors: Mn(2+)
  Location: Golgi apparatus membrane; Single-pass type II membrane protein
  Function: Probable glycopeptide transferase involved in O-linked oligosaccharide biosynthesis. Glycopeptide transferases catalyze the transfer of an N-acetyl-D-galactosamine residue to an already glycosylated peptide (By similarity). In contrast to other members of the family, it does not act as a peptide transferase that transfers GalNAc onto serine or threonine residue on peptides that have been tested. Some peptide transferase activity is however not excluded, considering that its appropriate peptide substrate may remain unidentified.
Member: Probable N-acetylgalactosaminyltransferase 8, gene gly-8, UniProt O45293, EC 2.4.1.-
  Cofactors: Mn(2+)
  Location: Golgi apparatus membrane; Single-pass type II membrane protein
  Function: Potential glycopeptide transferase involved in O-linked oligosaccharide biosynthesis (By similarity). In contrast to other members of the family, it does not act as a peptide transferase that transfers GalNAc onto serine or threonine residue on peptides that have been tested. Some peptide transferase activity is however not excluded, considering that its appropriate peptide substrate may remain unidentified.
Member: Probable N-acetylgalactosaminyltransferase 9, gene gly-9, UniProt Q9U2C4, EC 2.4.1.-
  Cofactors: Mn(2+)
  Location: Golgi apparatus membrane; Single-pass type II membrane protein
  Function: Probable glycopeptide transferase involved in O-linked oligosaccharide biosynthesis. Glycopeptide transferases catalyze the transfer of an N-acetyl-D-galactosamine residue to an already glycosylated peptide (By similarity). In contrast to other members of the family, it does not act as a peptide transferase that transfers GalNAc onto serine or threonine residue on peptides that have been tested. Some peptide transferase activity is however not excluded, considering that its appropriate peptide substrate may remain unidentified.
Member: Mannosyl-oligosaccharide 1,2-alpha-mannosidase mans-2, gene mans-2, UniProt Q18788, EC 3.2.1.113
  N(4)-(alpha-D-Man-(1->2)-alpha-D-Man-(1->2)-alpha-D-Man-(1->3)-[alpha-D-Man-(1->2)-alpha-D-Man-(1->3)-[alpha-D-Man-(1->2)-alpha-D-Man-(1->6)]-alpha-D-Man-(1->6)]-beta-D-Man-(1->4)-beta-D-GlcNAc-(1->4)-beta-D-GlcNAc)-L-asparaginyl-[protein] (N-glucan mannose isomer 9A1,2,3B1,2,3) + 4 H2O = N(4)-(alpha-D-Man-(1->3)-[alpha-D-Man-(1->3)-[alpha-D-Man-(1->6)]-alpha-D-Man-(1->6)]-beta-D-Man-(1->4)-beta-D-GlcNAc-(1->4)-beta-D-GlcNAc)-L-asparaginyl-[protein] (N-glucan mannose isomer 5A1,2) + 4 beta-D-mannose [RHEA:56008]
  N(4)-(alpha-D-Man-(1->2)-alpha-D-Man-(1->2)-alpha-D-Man-(1->3)-[alpha-D-Man-(1->3)-[alpha-D-Man-(1->2)-alpha-D-Man-(1->6)]-alpha-D-Man-(1->6)]-beta-D-Man-(1->4)-beta-D-GlcNAc-(1->4)-beta-D-GlcNAc)-L-asparaginyl-[protein] (N-glucan mannose isomer 8A1,2,3B1,3) + 3 H2O = N(4)-(alpha-D-Man-(1->3)-[alpha-D-Man-(1->3)-[alpha-D-Man-(1->6)]-alpha-D-Man-(1->6)]-beta-D-Man-(1->4)-beta-D-GlcNAc-(1->4)-beta-D-GlcNAc)-L-asparaginyl-[protein] (N-glucan mannose isomer 5A1,2) + 3 beta-D-mannose [RHEA:56028]
  Cofactors: Ca(2+)
  Location: Membrane; Single-pass type II membrane protein
  Function: Involved in the maturation of Asn-linked oligosaccharides. Progressively trim alpha-1,2-linked mannose residues from Man(9)GlcNAc(2) to produce Man(5)GlcNAc(2) (By similarity).
  Evidence for the pathway: by similarity
Member: Beta-1,4-N-acetylgalactosaminyltransferase ngat-1, gene ngat-1, UniProt G5EGS9, EC 2.4.1.-
  Cofactors: Mn(2+)
  Location: Membrane; Single-pass type II membrane protein
  Function: Catalyzes the transfer of galactose onto proteins or lipids (By similarity). Required for the directed migration of the posterior distal tip cell (PubMed:28817611, PubMed:41197717). Likely to act in the same glycosylation pathway as glycosyltransferases gly-12, gly-13 and gly-14 which may generate an N-glycan substrate that is subsequently modified by ngat-1 (PubMed:28817611).
  Evidence for the pathway: by sequence model
Member: UDP-N-acetylglucosamine--peptide N-acetylglucosaminyltransferase, gene ogt-1, UniProt O18158, EC 2.4.1.255
  L-seryl-[protein] + UDP-N-acetyl-alpha-D-glucosamine = 3-O-(N-acetyl-beta-D-glucosaminyl)-L-seryl-[protein] + UDP + H(+) [RHEA:48904]
  L-threonyl-[protein] + UDP-N-acetyl-alpha-D-glucosamine = 3-O-(N-acetyl-beta-D-glucosaminyl)-L-threonyl-[protein] + UDP + H(+) [RHEA:48908]
  Location: Nucleus. Cytoplasm, perinuclear region
  Function: Addition of nucleotide-activated sugars directly onto the polypeptide through O-glycosidic linkage with the hydroxyl of serine or threonine (By similarity). Influences tap habituation in the mechanosensory neurons cell autonomously (PubMed:30429311).
Member: Dolichyl-diphosphooligosaccharide--protein glycosyltransferase 48 kDa subunit, gene ostb-1, UniProt P45971
  Location: Endoplasmic reticulum membrane; Single-pass type I membrane protein
  Function: Subunit of the oligosaccharyl transferase (OST) complex that catalyzes the initial transfer of a defined glycan (Glc(3)Man(9)GlcNAc(2) in eukaryotes) from the lipid carrier dolichol-pyrophosphate to an asparagine residue within an Asn-Xaa-Ser/Thr consensus motif in nascent polypeptide chains, the first step in protein N-glycosylation. N-glycosylation occurs cotranslationally and the complex associates with the Sec61 complex at the channel-forming translocon complex that mediates protein translocation across the endoplasmic reticulum (ER). All subunits are required for a maximal enzyme activity (By similarity). Required for the assembly of both SST3A- and SS3B-containing OST complexes (By similarity). Required for normal lifespan (PubMed:36173858).
Member: Dolichyl-diphosphooligosaccharide--protein glycosyltransferase subunit 2, gene ostd-1, UniProt P91390
  Location: Endoplasmic reticulum membrane; Multi-pass membrane protein
  Function: Subunit of the oligosaccharyl transferase (OST) complex that catalyzes the initial transfer of a defined glycan (Glc(3)Man(9)GlcNAc(2) in eukaryotes) from the lipid carrier dolichol-pyrophosphate to an asparagine residue within an Asn-Xaa-Ser/Thr consensus motif in nascent polypeptide chains, the first step in protein N-glycosylation. N-glycosylation occurs cotranslationally and the complex associates with the Sec61 complex at the channel-forming translocon complex that mediates protein translocation across the endoplasmic reticulum (ER). All subunits are required for a maximal enzyme activity.
  Evidence for the pathway: by similarity
Member: GDP-fucose protein O-fucosyltransferase 2, gene pad-2, UniProt Q8WR51, EC 2.4.1.221
  L-seryl-[protein] + GDP-beta-L-fucose => 3-O-(alpha-L-fucosyl)-L-seryl-[protein] + GDP + H(+) [RHEA:63644] PMID:26854667
  L-threonyl-[protein] + GDP-beta-L-fucose => 3-O-(alpha-L-fucosyl)-L-threonyl-[protein] + GDP + H(+) [RHEA:70491] PMID:26854667
  Location: Endoplasmic reticulum. Golgi apparatus
  Evidence for the pathway: experimental (PMID:26854667)
Member: GDP-fucose protein O-fucosyltransferase 1, gene pfut-1, UniProt Q18014, EC 2.4.1.221
  L-seryl-[protein] + GDP-beta-L-fucose => 3-O-(alpha-L-fucosyl)-L-seryl-[protein] + GDP + H(+) [RHEA:63644] PMID:21966509
  L-threonyl-[protein] + GDP-beta-L-fucose => 3-O-(alpha-L-fucosyl)-L-threonyl-[protein] + GDP + H(+) [RHEA:70491] PMID:21966509
  Location: Endoplasmic reticulum
  Evidence for the pathway: experimental (PMID:21966509)
Member: Man(5)GlcNAc(2)-PP-dolichol translocation protein RFT1, gene rfth-1, UniProt Q23444
  Location: Endoplasmic reticulum membrane; Multi-pass membrane protein
  Function: Intramembrane glycolipid transporter that operates in the biosynthetic pathway of dolichol-linked oligosaccharides, the glycan precursors employed in protein asparagine (N)-glycosylation. The sequential addition of sugars to dolichol pyrophosphate produces dolichol-linked oligosaccharides containing fourteen sugars, including two GlcNAcs, nine mannoses and three glucoses. Once assembled, the oligosaccharide is transferred from the lipid to nascent proteins by oligosaccharyltransferases. The assembly of dolichol-linked oligosaccharides begins on the cytosolic side of the endoplasmic reticulum membrane and finishes in its lumen. RFT1 could mediate the translocation of the cytosolically oriented intermediate DolPP-GlcNAc2Man5, produced by ALG11, into the ER lumen where dolichol-linked oligosaccharides assembly continues (By similarity). However, the intramembrane lipid transporter activity could not be confirmed in vitro (By similarity).
  Evidence for the pathway: by similarity
Member: Dolichyl-diphosphooligosaccharide--protein glycosyltransferase subunit 1, gene ribo-1, UniProt Q9GZH4
  Location: Endoplasmic reticulum membrane; Single-pass type I membrane protein. Cytoplasmic granule
  Function: Subunit of the oligosaccharyl transferase (OST) complex that catalyzes the initial transfer of a defined glycan (Glc(3)Man(9)GlcNAc(2) in eukaryotes) from the lipid carrier dolichol-pyrophosphate to an asparagine residue within an Asn-Xaa-Ser/Thr consensus motif in nascent polypeptide chains, the first step in protein N-glycosylation. N-glycosylation occurs cotranslationally and the complex associates with the Sec61 complex at the channel-forming translocon complex that mediates protein translocation across the endoplasmic reticulum (ER). All subunits are required for a maximal enzyme activity.
  Evidence for the pathway: by sequence model
Member: Xylosylprotein 4-beta-galactosyltransferase, gene sqv-3, UniProt P34548, EC 2.4.1.133
  3-O-(beta-D-xylosyl)-L-seryl-[protein] + UDP-alpha-D-galactose = 3-O-(beta-D-galactosyl-(1->4)-beta-D-xylosyl)-L-seryl-[protein] + UDP + H(+) [RHEA:15297] PMID:11005858
  Cofactors: Mn(2+)
  Location: Membrane; Single-pass type II membrane protein
  Evidence for the pathway: experimental (PMID:11005858)
Member: Polyprenal reductase, gene srdf-3, UniProt Q17428, EC 1.3.1.94
  a di-trans,poly-cis-polyprenal + NADPH + H(+) => a di-trans,poly-cis-dolichal + NADP(+) [RHEA:80727]
  Location: Endoplasmic reticulum membrane; Multi-pass membrane protein
  Function: Plays a key role in early steps of protein N-linked glycosylation by being involved in the conversion of polyprenol into dolichol. Acts as a polyprenal reductase that mediates the reduction of polyprenal into dolichal in a NADP-dependent mechanism. Dolichols are required for the synthesis of dolichol-linked monosaccharides and the oligosaccharide precursor used for N-glycosylation.
  Evidence for the pathway: by similarity
Member: Dolichyl-diphosphooligosaccharide--protein glycosyltransferase subunit stt-3, gene stt-3, UniProt P46975, EC 2.4.99.18
  a di-trans,poly-cis-dolichyl diphosphooligosaccharide + L-asparaginyl-[protein] = N(4)-(oligosaccharide-(1->4)-N-acetyl-beta-D-glucosaminyl-(1->4)-N-acetyl-beta-D-glucosaminyl)-L-asparaginyl-[protein] + a di-trans,poly-cis-dolichyl diphosphate + H(+) [RHEA:22980]
  Cofactors: Mg(2+), Mn(2+)
  Location: Endoplasmic reticulum membrane; Multi-pass membrane protein
  Evidence for the pathway: by similarity
Member: Dolichyl-diphosphooligosaccharide--protein glycosyltransferase subunit TMEM258, gene tmem-258, UniProt Q965T1
  Location: Membrane; Multi-pass membrane protein
  Function: Subunit of the oligosaccharyl transferase (OST) complex that catalyzes the initial transfer of a defined glycan (Glc(3)Man(9)GlcNAc(2) in eukaryotes) from the lipid carrier dolichol-pyrophosphate to an asparagine residue within an Asn-Xaa-Ser/Thr consensus motif in nascent polypeptide chains, the first step in protein N-glycosylation. N-glycosylation occurs cotranslationally and the complex associates with the Sec61 complex at the channel-forming translocon complex that mediates protein translocation across the endoplasmic reticulum (ER). All subunits are required for a maximal enzyme activity.
  Evidence for the pathway: by similarity
